Molecular and cellular components of the glutamatergic system susceptible to dysregulation in schizophrenia
Genetic Variants from Large Cohorts and Familial Studies Implicate Common Mechanisms in Schizophrenia. Ambreen Kanwal, et al. Biology (Basel). 2026 Apr;15(7). PMC13072287, F2

Schematic representation of molecular and cellular components of the glutamatergic system susceptible to dysregulation in schizophrenia. The glutamatergic system involves the uptake, transport, metabolism, and regulation of glutamate in neurons and astrocytes [90]. Presynaptic neurons synthesize glutamate (Glu) from glutamine (Gln) via glutaminase (GLS) and release Glu to the synaptic cleft. Postsynaptic neurons receive Glu via glutamate receptors (GluR). Capillaries supply glucose via glucose transporter 1 (GLUT1) to astrocytes and via glucose transporter 3 (GLUT3) to neurons [90]. Multiple scaffolding and anchoring proteins are involved in this process, including PSD95, SHANK2, NRG3, and IL1RAPL1 [91,92]. ANNK1 interacts with the glutamatergic system via dopamine signaling [93], whereas RGS3 regulates G protein-coupled receptor signaling by modulating N-type calcium channels [75]. LRP1B inhibits GLUT1 in astrocytes [94]. SP4 and SRR are also implicated in disrupting the glutamatergic pathway [95,96], whereas TRIO is also implicated in disrupting the glutamatergic pathway [95,96] via an unknown mechanism. Acronyms in red indicate proteins that are directly or indirectly implicated in the glutamatergic system. GluR, glutamate receptor; GS, Glutamate synthetase; EAATs, excitatory amino acid transporters; GluA, AMPA receptor subunit A; LDHS, lactate dehydrogenase; MCTs; monocarboxylate transporters; DA; dopaminergic neuron; MSN; medium spiny neuron; D1R, D1 receptor; D2R, D2 receptor

Candidate Homo sapiens genes, from OCR of the figure and alias matching: IL1RAPL1, LRP1B, GLS, NRG3, RGS3, MSN, SHANK2
